OptFlux repository model iFap484: Glycerophospholipid Metabolism
Organism: Faecalibacterium prausnitzii
34 reactions and 8 genes.

reaction | equation | compartment | EC | gene rule | PMID
Glycerophosphodiester phosphodiesterase (Glycerophosphocholine) | H2O_H2O + sn-Glycero-3-phosphocholine_C8H20NO6P → H+ + Glycerol 3-phosphate_C3H9O6P + Choline_C5H14NO | cytosol | 3.1.4.2, 3.1.4.46 | FAEPRAA2165_01276 | -
glycerol-3-phosphate dehydrogenase (NADP) | NADP+_C21H28N7O17P3 + Glycerol 3-phosphate_C3H9O6P ⇌ H+ + Dihydroxyacetone phosphate_C3H7O6P + NADPH_C21H30N7O17P3 | cytosol | 1.1.1.94 | FAEPRAA2165_01217 | -
glycerol-3-phosphate acyltransferase (C12:0) | Dodecanoyl-ACP (n-C12:0ACP)_C23H43N2O8PRS + Glycerol 3-phosphate_C3H9O6P → acyl carrier protein_C11H21N2O7PRS + 1-dodecanoyl-sn-glycerol 3-phosphate_C15H29O7P1 | cytosol | 2.3.1.15 | FAEPRAA2165_03151 and FAEPRAA2165_01718 | -
1-tetradecanoyl-sn-glycerol 3-phosphate O-acyltransferase (n-C12:0) | Dodecanoyl-ACP (n-C12:0ACP)_C23H43N2O8PRS + 1-dodecanoyl-sn-glycerol 3-phosphate_C15H29O7P1 → acyl carrier protein_C11H21N2O7PRS + 1,2-didodecanoyl-sn-glycerol 3-phosphate_C27H51O8P1 | cytosol | 2.3.1.51 | FAEPRAA2165_03151 and FAEPRAA2165_01718 | -
CDP-diacylglycerol synthetase (n-C12:0) | H+ + CTP_C9H16N3O14P3 + 1,2-didodecanoyl-sn-glycerol 3-phosphate_C27H51O8P1 → Diphosphate_H4O7P2 + CDP-1,2-didodecanoylglycerol_C36H63N3O15P2 | cytosol | 2.7.7.41 | FAEPRAA2165_02169 | -
Phosphatidylglycerol synthase (n-C12:0) | Glycerol 3-phosphate_C3H9O6P + CDP-1,2-didodecanoylglycerol_C36H63N3O15P2 → H+ + CMP_C9H14N3O8P + Phosphatidylglycerophosphate (didodecanoyl, n-C12:0)_C30H57O13P2 | cytosol | 2.7.8.5 | FAEPRAA2165_02808 | -
glycerol-3-phosphate acyltransferase (C14:0) | Myristoyl-ACP (n-C14:0ACP)_C25H47N2O8PRS + Glycerol 3-phosphate_C3H9O6P → acyl carrier protein_C11H21N2O7PRS + 1-tetradecanoyl-sn-glycerol 3-phosphate_C17H33O7P1 | cytosol | 2.3.1.15 | FAEPRAA2165_03151 and FAEPRAA2165_01718 | -
1-tetradecanoyl-sn-glycerol 3-phosphate O-acyltransferase (n-C14:0) | Myristoyl-ACP (n-C14:0ACP)_C25H47N2O8PRS + 1-tetradecanoyl-sn-glycerol 3-phosphate_C17H33O7P1 → acyl carrier protein_C11H21N2O7PRS + 1,2-ditetradecanoyl-sn-glycerol 3-phosphate_C31H59O8P1 | cytosol | 2.3.1.51 | FAEPRAA2165_00023 and FAEPRAA2165_00349 | -
CDP-diacylglycerol synthetase (n-C14:0) | H+ + CTP_C9H16N3O14P3 + 1,2-ditetradecanoyl-sn-glycerol 3-phosphate_C31H59O8P1 → Diphosphate_H4O7P2 + CDP-1,2-ditetradecanoylglycerol_C40H71N3O15P2 | cytosol | 2.7.7.41 | FAEPRAA2165_02169 | -
Phosphatidylglycerol synthase (n-C14:0) | Glycerol 3-phosphate_C3H9O6P + CDP-1,2-ditetradecanoylglycerol_C40H71N3O15P2 → H+ + CMP_C9H14N3O8P + Phosphatidylglycerophosphate (ditetradecanoyl, n-C14:0)_C34H65O13P2 | cytosol | - | FAEPRAA2165_02808 | -
glycerol-3-phosphate acyltransferase (C14:1) | cis-tetradec-7-enoyl-[acyl-carrier protein] (n-C14:1)_C25H45N2O8PRS + Glycerol 3-phosphate_C3H9O6P → acyl carrier protein_C11H21N2O7PRS + 1-tetradec-7-enoyl-sn-glycerol 3-phosphate_C17H31O7P1 | cytosol | 2.3.1.15 | FAEPRAA2165_03151 and FAEPRAA2165_01718 | -
1-tetradec-7-enoyl-sn-glycerol 3-phosphate O-acyltransferase (n-C14:1) | cis-tetradec-7-enoyl-[acyl-carrier protein] (n-C14:1)_C25H45N2O8PRS + 1-tetradec-7-enoyl-sn-glycerol 3-phosphate_C17H31O7P1 → acyl carrier protein_C11H21N2O7PRS + 1,2-ditetradec-7-enoyl-sn-glycerol 3-phosphate_C31H55O8P1 | cytosol | 2.3.1.51 | FAEPRAA2165_00023 and FAEPRAA2165_00349 | -
CDP-diacylglycerol synthetase (n-C14:1) | H+ + CTP_C9H16N3O14P3 + 1,2-ditetradec-7-enoyl-sn-glycerol 3-phosphate_C31H55O8P1 → Diphosphate_H4O7P2 + CDP-1,2-ditetradec-7-enoylglycerol_C40H67N3O15P2 | cytosol | 2.7.7.41 | FAEPRAA2165_02169 | -
Phosphatidylglycerol synthase (n-C14:1) | Glycerol 3-phosphate_C3H9O6P + CDP-1,2-ditetradec-7-enoylglycerol_C40H67N3O15P2 → H+ + CMP_C9H14N3O8P + Phosphatidylglycerophosphate (ditetradec-7-enoyl, n-C14:1)_C34H61O13P2 | cytosol | - | FAEPRAA2165_02808 | -
glycerol-3-phosphate acyltransferase (C16:0) | Palmitoyl-ACP (n-C16:0ACP)_C27H51N2O8PRS + Glycerol 3-phosphate_C3H9O6P → acyl carrier protein_C11H21N2O7PRS + 1-hexadecanoyl-sn-glycerol 3-phosphate_C19H37O7P1 | cytosol | 2.3.1.15 | FAEPRAA2165_03151 and FAEPRAA2165_01718 | -
1-hexadecanoyl-sn-glycerol 3-phosphate O-acyltransferase (n-C16:0) | Palmitoyl-ACP (n-C16:0ACP)_C27H51N2O8PRS + 1-hexadecanoyl-sn-glycerol 3-phosphate_C19H37O7P1 → acyl carrier protein_C11H21N2O7PRS + 1,2-dihexadecanoyl-sn-glycerol 3-phosphate_C35H67O8P1 | cytosol | 2.3.1.51 | FAEPRAA2165_00023 and FAEPRAA2165_00349 | -
CDP-diacylglycerol synthetase (n-C16:0) | H+ + CTP_C9H16N3O14P3 + 1,2-dihexadecanoyl-sn-glycerol 3-phosphate_C35H67O8P1 → Diphosphate_H4O7P2 + CDP-1,2-dihexadecanoylglycerol_C44H79N3O15P2 | cytosol | 2.7.7.41 | FAEPRAA2165_02169 | -
Phosphatidylglycerol synthase (n-C16:0) | Glycerol 3-phosphate_C3H9O6P + CDP-1,2-dihexadecanoylglycerol_C44H79N3O15P2 → H+ + CMP_C9H14N3O8P + Phosphatidylglycerophosphate (dihexadecanoyl, n-C16:0)_C38H73O13P2 | cytosol | 2.7.8.5 | FAEPRAA2165_02808 | -
glycerol-3-phosphate acyltransferase (C16:1) | cis-hexadec-9-enoyl-[acyl-carrier protein] (n-C16:1)_C27H49N2O8PRS + Glycerol 3-phosphate_C3H9O6P → acyl carrier protein_C11H21N2O7PRS + 1-hexadec-9-enoyl-sn-glycerol 3-phosphate_C19H35O7P1 | cytosol | 2.3.1.15 | FAEPRAA2165_03151 and FAEPRAA2165_01718 | -
1-hexadec-7-enoyl-sn-glycerol 3-phosphate O-acyltransferase (n-C16:1) | cis-hexadec-9-enoyl-[acyl-carrier protein] (n-C16:1)_C27H49N2O8PRS + 1-hexadec-9-enoyl-sn-glycerol 3-phosphate_C19H35O7P1 → acyl carrier protein_C11H21N2O7PRS + 1,2-dihexadec-9-enoyl-sn-glycerol 3-phosphate_C35H63O8P1 | cytosol | 2.3.1.51 | FAEPRAA2165_00023 and FAEPRAA2165_00349 | -
CDP-diacylglycerol synthetase (n-C16:1) | H+ + CTP_C9H16N3O14P3 + 1,2-dihexadec-9-enoyl-sn-glycerol 3-phosphate_C35H63O8P1 → Diphosphate_H4O7P2 + CDP-1,2-dihexadec-9-enoylglycerol_C44H75N3O15P2 | cytosol | 2.7.7.41 | FAEPRAA2165_02169 | -
Phosphatidylglycerol synthase (n-C16:1) | Glycerol 3-phosphate_C3H9O6P + CDP-1,2-dihexadec-9-enoylglycerol_C44H75N3O15P2 → H+ + CMP_C9H14N3O8P + Phosphatidylglycerophosphate (dihexadec-9-enoyl, n-C16:1)_C38H69O13P2 | cytosol | 2.7.8.5 | FAEPRAA2165_02808 | -
glycerol-3-phosphate acyltransferase (C18:0) | Octadecanoyl-ACP (n-C18:0ACP)_C29H55N2O8PRS + Glycerol 3-phosphate_C3H9O6P → acyl carrier protein_C11H21N2O7PRS + 1-octadecanoyl-sn-glycerol 3-phosphate_C21H41O7P1 | cytosol | 2.3.1.15 | FAEPRAA2165_03151 and FAEPRAA2165_01718 | -
1-octadecanoyl-sn-glycerol 3-phosphate O-acyltransferase (n-C18:0) | Octadecanoyl-ACP (n-C18:0ACP)_C29H55N2O8PRS + 1-octadecanoyl-sn-glycerol 3-phosphate_C21H41O7P1 → acyl carrier protein_C11H21N2O7PRS + 1,2-dioctadecanoyl-sn-glycerol 3-phosphate_C39H75O8P1 | cytosol | 2.3.1.51 | FAEPRAA2165_00023 and FAEPRAA2165_00349 | -
CDP-diacylglycerol synthetase (n-C18:0) | H+ + CTP_C9H16N3O14P3 + 1,2-dioctadecanoyl-sn-glycerol 3-phosphate_C39H75O8P1 → Diphosphate_H4O7P2 + CDP-1,2-dioctadecanoylglycerol_C48H87N3O15P2 | cytosol | 2.7.7.41 | FAEPRAA2165_02169 | -
Phosphatidylglycerol synthase (n-C18:0) | Glycerol 3-phosphate_C3H9O6P + CDP-1,2-dioctadecanoylglycerol_C48H87N3O15P2 → H+ + CMP_C9H14N3O8P + Phosphatidylglycerophosphate (dioctadecanoyl, n-C18:0)_C42H81O13P2 | cytosol | 2.7.8.5 | FAEPRAA2165_02808 | -
glycerol-3-phosphate acyltransferase (C18:1) | cis-octadec-11-enoyl-[acyl-carrier protein] (n-C18:1)_C29H53N2O8PRS + Glycerol 3-phosphate_C3H9O6P → acyl carrier protein_C11H21N2O7PRS + 1-octadec-11-enoyl-sn-glycerol 3-phosphate_C21H39O7P1 | cytosol | 2.3.1.15 | FAEPRAA2165_03151 and FAEPRAA2165_01718 | -
1-octadec-7-enoyl-sn-glycerol 3-phosphate O-acyltransferase (n-C18:1) | cis-octadec-11-enoyl-[acyl-carrier protein] (n-C18:1)_C29H53N2O8PRS + 1-octadec-11-enoyl-sn-glycerol 3-phosphate_C21H39O7P1 → acyl carrier protein_C11H21N2O7PRS + 1,2-dioctadec-11-enoyl-sn-glycerol 3-phosphate_C39H71O8P1 | cytosol | 2.3.1.51 | FAEPRAA2165_00023 and FAEPRAA2165_00349 | -
CDP-diacylglycerol synthetase (n-C18:1) | H+ + CTP_C9H16N3O14P3 + 1,2-dioctadec-11-enoyl-sn-glycerol 3-phosphate_C39H71O8P1 → Diphosphate_H4O7P2 + CDP-1,2-dioctadec-11-enoylglycerol_C48H83N3O15P2 | cytosol | 2.7.7.41 | FAEPRAA2165_02169 | -
Phosphatidylglycerol synthase (n-C18:1) | Glycerol 3-phosphate_C3H9O6P + CDP-1,2-dioctadec-11-enoylglycerol_C48H83N3O15P2 → H+ + CMP_C9H14N3O8P + Phosphatidylglycerophosphate (dioctadec-11-enoyl, n-C18:1)_C42H77O13P2 | cytosol | 2.7.8.5 | FAEPRAA2165_02808 | -
Glycerophosphodiester phosphodiesterase (Glycerophosphoethanolamine) | H2O_H2O + sn-Glycero-3-phosphoethanolamine_C5H14NO6P → H+ + Glycerol 3-phosphate_C3H9O6P + Ethanolamine_C2H7NO | cytosol | 3.1.4.2, 3.1.4.46 | FAEPRAA2165_01276 | -
Glycerophosphodiester phosphodiesterase (Glycerophosphoserine) | H2O_H2O + Glycerophosphoserine_C6H13NO8P → H+ + L-Serine_C3H7NO3 + Glycerol 3-phosphate_C3H9O6P | cytosol | 3.1.4.46 | FAEPRAA2165_01276 | -
Glycerophosphodiester phosphodiesterase (Glycerophosphoglycerol) | H2O_H2O + Glycerophosphoglycerol_C6H15O8P → H+ + Glycerol 3-phosphate_C3H9O6P + Glycerol_C3H8O3 | cytosol | 3.1.4.46 | FAEPRAA2165_01276 | -
Glycerophosphodiester phosphodiesterase (Glycerophosphoinositol) | H2O_H2O + sn-Glycero-3-phospho-1-inositol_C9H19O11P → H+ + Glycerol 3-phosphate_C3H9O6P + myo-Inositol_C6H12O6 | cytosol | 3.1.4.44 | FAEPRAA2165_01276 | -